1,6-anhydro-N-acetylmuramate degradation in Yersinia pestis bv. Antiqua (strain Nepal516)

Class: Amino-sugar metabolism

Member: Anhydro-N-acetylmuramic acid kinase, gene anmK (YPN_1829), UniProt Q1CIM2, EC 2.7.1.170
  1,6-anhydro-N-acetyl-beta-muramate + ATP + H2O = N-acetyl-D-muramate 6-phosphate + ADP + H(+) [RHEA:24952]
  Function: Catalyzes the specific phosphorylation of 1,6-anhydro-N-acetylmuramic acid (anhMurNAc) with the simultaneous cleavage of the 1,6-anhydro ring, generating MurNAc-6-P. Is required for the utilization of anhMurNAc either imported from the medium or derived from its own cell wall murein, and thus plays a role in cell wall recycling.
  Evidence for the pathway: by sequence model
Member: N-acetylmuramic acid 6-phosphate etherase, gene murQ (YPN_1214), UniProt Q1CKD6, EC 4.2.1.126
  N-acetyl-D-muramate 6-phosphate + H2O = N-acetyl-D-glucosamine 6-phosphate + (R)-lactate [RHEA:26410]
  Evidence for the pathway: by sequence model
